ATP1A4 (ATPase, Na+/K+ transporting, alpha 4 polypeptide)
Signalling relations curated in SPIKE. Organism: Homo sapiens.

Interacts with: PTP4A3 (Y2H) [PMID 17145710]